EryF, Cytochrome P450 (MITE MITE0000502; uniprot Q5Y9H2, genpept AAU93799.1)

Organism: Aeromicrobium erythreum
Cluster: erythromycin (MIBiG BGC0000054)
Cofactors: Heme, NADP, Fe
Catalyzes the conversion of 6-deoxyerythronolide B (6-DEB) to erythronolide B (EB) by the insertion of an oxygen at the 6S position of 6-DEB.

Reaction 1: hydroxylation, monooxygenation. Catalyzes the conversion of 6-deoxyerythronolide B (6-DEB) to erythronolide B (EB) by the insertion of an oxygen at the 6S position of 6-DEB. Requires the participation of a ferredoxin and a ferredoxin reductase for the transfer of electrons from NADPH to the P450 monooxygenase
  CC[C@H]1OC(=O)[C@H](C)[C@@H](O)C[C@@H](O)[C@@H](C)C[C@@H](C)C(=O)[C@H](C)[C@@H](O)[C@H]1C => CC[C@H]1OC(=O)[C@H](C)[C@@H](O)C[C@@H](O)[C@](C)(O)C[C@@H](C)C(=O)[C@H](C)[C@@H](O)[C@H]1C
  reaction SMARTS: [#6@:1]1(/[#8:23])-[#6@@:14](\[#6:17])-[#6@@:13](\[#6:18]-[#6:26])-[#8:12]-[#6:11](=[#8:25])-[#6@:10](/[#6:21])-[#6@@:9](\[#8:20])-[#6:8]-[#6@@:7](\[#8:19])-[#6@@:6](\[#6:16])-[#6:5]-[#6@@:4](\[#6:15])-[#6:3](=[#8:24])-[#6@@:2]-1/[#6:22]>>[#6@:1]1(/[#8:23])-[#6@@:14](\[#6:17])-[#6@@:13](\[#6:18]-[#6:26])-[#8:12]-[#6:11](=[#8:25])-[#6@:10](/[#6:21])-[#6@@:9](\[#8:20])-[#6:8]-[#6@@:7](\[#8:19])-[#6@@:6](/[#8])(\[#6:16])-[#6:5]-[#6@@:4](\[#6:15])-[#6:3](=[#8:24])-[#6@@:2]-1/[#6:22]
  evidence: Heterologous expression, Knock-out studies; doi:10.1021/bi00059a004, doi:10.1126/science.2011746

References: doi:10.1021/bi00059a004